Pathway figure: ULK1 Signaling in the Liver: Autophagy Dependent and Independent Actions
Paper: ULK1 Signaling in the Liver: Autophagy Dependent and Independent Actions. Sangam Rajak, et al. Front Cell Dev Biol. 2022;10:836021. PMC8894804, F1
Possible Homo sapiens genes, matched automatically to the figure's text: NCOR1, RPS6KB1, KEAP1, FUNDC1
Possible Mus musculus genes, matched automatically to the figure's text: Ncor1, Scd1, Rps6kb1, Keap1, Fundc1

Caption: ULK1 and hepatic lipotoxicity. Uncoordinated-51-like kinases 1 (ULK1) via both autophagic and non-autophagic mechanisms limit cytotoxicity induced by saturated fats and oxidative stress in hepatocytes. The autophagy dependent mechanisms include selective degradation of damaged mitochondria or “mitophagy” and secondly by degradation of kelch like ECH associated protein 1 (KEAP1) thereby activating nuclear factor erythroid 2 like factor 2 (NRF2) anti-oxidant response. A non-autophagic pathway includes inhibition of ribosomal protein S6 kinase, polypeptide 1 (RPS6KB1)- nuclear receptor co-repressor 1 (NCOR1) signaling and thereby relieving liver X receptors (LXRs) mediated stearoyl-coenzyme A desaturase 1 (SCD1) transcription leading to conversion of saturated fats to their unsaturated species.
